Pathway figure: Pathways involved in platelet hyperreactivity in DM patients and therapeutic targets
Paper: Platelet Function in Patients with Diabetes Mellitus: From a Theoretical to a Practical Perspective. Nicholaos Kakouros, et al. Int J Endocrinol. 2011;2011:742719. PMC3159301, F1
Automatic matches of the figure's words to Homo sapiens gene names (unchecked): IRS1, GC, VASP, MT-CO1

Caption: Pathways involved in platelet hyperreactivity in DM patients and therapeutic targets. AGE: advanced glycation end products, RAGE: AGE receptors, PKA/B/C: protein kinase A/B/C, MAPK: p38 mitogen-activated protein kinase, TK: tyrosine kinase, NO: nitric oxide, GC: guanylate cyclase, PAR-1 TR: protease activated receptor; thrombin receptor, PI-3: phosphoinositol-3 kinase TRA: thrombin receptor antagonist, TPα: thromboxane receptor, TPRA: thromboxane receptor antagonist, and ASA: acetylsalicylic acid (aspirin). Increased levels of cAMP lead to platelet inhibition through cAMP-dependent protein kinase (PKA) which inhibits signaling though the mitogen-activated protein kinases pathway, receptor activation, thromboxane A2 formation, and activation of key enzymes such as protein kinase C. The prostaglandin, P2Y, P2X, TR, and TP are all seven transmembrane G-protein associated receptors. The TR and TP on the right present novel drug targets; their intracellular effectors are omitted for clarity. Antiplatelet drugs are shown in red.
